Kinetic measurements of one enzymatic reaction
Brassica napus: pyruvate kinase (EC 2.7.1.40). Source: Purification and characterization of cytosolic pyruvate kinase from Brassica napus (rapeseed) suspension cell cultures: implications for the integration of glycolysis with nitrogen assimilation (PMID 10880971).
  reverse direction; tissue cell suspension culture; cofactor K+, Mg2+; pH 6.8, 24 °C; concentration(K+) 0.05 M, Vmax 0.0009717 mol s^-1 g^-1, Vmax/Km(IDP) 1.433 l g^-1 s^-1, Km(IDP) 0.00068 M, concentration(Mg2+) 0.01 M, concentration(Phosphoenolpyruvate) 0.002 M
Chlamydia trachomatis: pyruvate kinase (EC 2.7.1.40), pyk (B0B7Q0). Source: Pyruvate kinase from Chlamydia trachomatis is activated by fructose-2,6-bisphosphate (PMID 11994161).
  reverse direction; rate law Michaelis-Menten; recombinant; pH 7.3, 25 °C; concentration(Phosphoenolpyruvate) 0.01 M, Km(IDP) 0.0051 ± 0.0002 M, Vmax 0.0001317 ± 6.667e-06 mol s^-1 g^-1
Corynebacterium glutamicum: pyruvate kinase (EC 2.7.1.40), pyk (Q46078). Source: Structural and functional analysis of pyruvate kinase from Corynebacterium glutamicum (PMID 8074528).
  reverse direction; rate law Michaelis-Menten; pH 7.7, 22 °C; Km(IDP) 0.00012 M, concentration(Phosphoenolpyruvate) 0.005 M
Escherichia coli: pyruvate kinase (EC 2.7.1.40), pykF (P0AD61). Source: The control of pyruvate kinases of Escherichia coli. I. Physicochemical and regulatory properties of the enzyme activated by fructose 1,6-diphosphate (PMID 4588693).
  reverse direction; activated by Fructose 1,6-bisphosphate; cofactor Mg2+; rate law Michaelis-Menten; pH 7; Km(IDP) 0.00017 M, concentration(Phosphoenolpyruvate) 0.001 M, Vmax 0.001567 mol s^-1 g^-1, concentration(Mg2+) 0.01 M, concentration(Fructose 1,6-bisphosphate) 0.001 M
Oryctolagus cuniculus: pyruvate kinase (EC 2.7.1.40), PKM (P11974). Source: Nucleotide specificity of pyruvate kinase and phosphoenolpyruvate carboxykinase (PMID 1009117).
  reverse direction; tissue muscle; rate law Michaelis-Menten; pH 7.4, 25 °C; concentration(Phosphoenolpyruvate) 0.0005 M, Vmax 0.002263 mol s^-1 g^-1, Km(IDP) 0.0009 M
Streptococcus mutans: pyruvate kinase (EC 2.7.1.40). Source: Purification and properties of pyruvate kinase from Streptococcus mutans (PMID 7054143).
  reverse direction; activated by Glucose 6-phosphate; rate law Hill Cooperativity; pH 7.5; concentration(unknown compound) 0.00012 mg/ml, S_half(IDP) 4.9e-05 M, concentration(Glucose 6-phosphate) 0.0005 M, concentration(Phosphoenolpyruvate) 0.001 M, Vmax 0.0023 katal g^-1, Hill coefficient(IDP) 0.9, concentration(IDP) 0.0015 M
Streptococcus sanguis: pyruvate kinase (EC 2.7.1.40).
  reverse direction; rate law Hill Cooperativity; recombinant; pH 7.1; concentration(unknown compound) 0.00013 mg/ml, S_half(IDP) 0.00019 M, Hill coefficient(IDP) 1.9, Vmax 0.002083 mol s^-1 g^-1, concentration(Phosphoenolpyruvate) 0.002 M
Streptococcus sanguis: pyruvate kinase (EC 2.7.1.40). Source: Purification and properties of pyruvate kinase from Streptococcus sanguis and activator specificity of pyruvate kinase from oral streptococci (PMID 6840832).
  reverse direction; activated by Fructose 1,6-bisphosphate; rate law Hill Cooperativity; recombinant; pH 7.1; concentration(Fructose 1,6-bisphosphate) 0.0005 M, concentration(unknown compound) 0.00013 mg/ml, concentration(Phosphoenolpyruvate) 0.002 M, Vmax 0.002867 mol s^-1 g^-1, S_half(IDP) 7e-05 M, Hill coefficient(IDP) 0.9
Synechococcus elongatus: pyruvate kinase (EC 2.7.1.40). Source: Structural and regulatory properties of pyruvate kinase from the Cyanobacterium synechococcus PCC 6301 (PMID 11294847).
  reverse direction; rate law Hill Cooperativity; pH 7, 24 °C; Vmax 0.00175 katal g^-1, concentration(Phosphoenolpyruvate) 0.0025 M, concentration(IDP) 0 to 0.001 M, Vmax/Km(IDP) 1.333 katal M^-1 g^-1, Km(IDP) 0.00131 M, Hill coefficient(IDP) 1

Reaction: Pyruvate + ITP <-> Phosphoenolpyruvate + IDP (SABIO-RK)